# Alimatravir (USAN)
KEGG drug D13189

Properties
Formula: C13H13ClN4O3
Exact mass: 308.0676
Mol weight: 308.72

Efficacy
Antiviral, Reverse transcriptase inhibitor

Targets
HIV-1 reverse transcriptase

Pathways of the targets
Viral genome structure (ko03230)
Viral replication (ko03240)
Viral life cycle - HIV-1 (ko03250)
Virion - Human immunodeficiency virus (ko03260)

Class
Antiviral
DG03107  Anti-HIV agent
DG01656  HIV reverse transcriptase inhibitor

Classification
Drug groups > Antiviral > DG03107  Anti-HIV agent > DG01656  HIV reverse transcriptase inhibitor
Antimicrobials > Antivirals > Genome replication inhibitor > HIV reverse transcriptase inhibitor

Comment
Prevention and treatment of HIV

Cross-references
CAS: 1810869-23-8
PubChem: 520621150
